Organism: Rattus norvegicus

Receptors in cell-cell communication lists:
- Clstn3 (Calsyntenin-3): listed by ConnectomeDB2025; inferred from the human pair; PMID 32434929
- Dag1: listed by ConnectomeDB2025; PMID 11470830
- Lrrtm2 (Leucine-rich repeat transmembrane neuronal protein 2): listed by ConnectomeDB2025; inferred from the human pair; PMID 20064387
- Nlgn2 (Neuroligin-2): listed by ConnectomeDB2025; inferred from the human pair; PMID 21424692

Ligand: Nrxn2
Protein name: Neurexin-2